carbamothioic acid, S,S'-(2-(dimethylamino)-1,3-propanediyl) ester
Danio rerio, Comparative Toxicogenomics Database, MeSH C032761

Carbamothioic acid, S,S'-(2-(dimethylamino)-1,3-propanediyl) ester results in decreased activity of protein:
- lox, tyr (PMID 19923012)

Carbamothioic acid, S,S'-(2-(dimethylamino)-1,3-propanediyl) ester results in increased expression of mRNA:
- lox, tyr (PMID 19923012)
